Bis(4-hydroxyphenyl)methane
KEGG compound C14298
Also called: 4,4'-Dihydroxydiphenylmethane; Bisphenol F

[Properties]
  Formula: C13H12O2
  Exact mass: 200.0837
  Mol weight: 200.23

[Reactions]
  Bis(4-hydroxyphenyl)methane <=> Bis(4-hydroxyphenyl)methanol (R09102, EC 1.14.-.-)

[Pathways]
  Bisphenol degradation (map00363)
  Microbial metabolism in diverse environments (map01120)

[Cross-references]
  CAS: 620-92-8
  PubChem: 17395298
  PDB-CCD: T0U[PDBj]
  NIKKAJI: J6.829B
